A KEGG ortholog group

## Functional classification
  KEGG Orthology (KO) > Brite Hierarchies > Protein families: genetic information processing > Ribosome biogenesis
  Ribosome biogenesis > Eukaryotic type > 90S particles > U3 small nucleolar RNA-associated proteins

This ortholog is U3 small nucleolar RNA-associated protein 3.
KEGG ortholog K14767
Symbol: UTP3, SAS10

## Genes in model organisms
  Homo sapiens (human): UTP3
  Mus musculus (house mouse): Utp3
  Drosophila melanogaster (fruit fly): Sas10
  Caenorhabditis elegans (nematode): T01B7.5
  Saccharomyces cerevisiae (budding yeast): SAS10
  Arabidopsis thaliana (thale cress): EMB2777, AT3G28230
  Rattus norvegicus (rat): Utp3
  Danio rerio (zebrafish): utp3
  Schizosaccharomyces pombe (fission yeast): utp3
  Oryza sativa japonica (Japanese rice): 4326297

## References
  Dragon F et al. A large nucleolar U3 ribonucleoprotein required for 18S ribosomal RNA biogenesis. Nature 417:967-70 (2002) doi:10.1038/nature00769
